JAK inhibition as a therapeutic strategy for immune and inflammatory diseases
JAK inhibition as a therapeutic strategy for immune and inflammatory diseases. Daniella M. Schwartz, et al. Nat Rev Drug Discov. 2017 Dec 28;17(1):78-78. PMC6168198, Figure 1:

(A) Type I and II cytokine receptors comprise subunits that physically associate with Janus kinases (JAKs). Type I/II cytokine receptors do not have any enzymatic activity but instead depend upon JAKs to transduce intracellular signals. JAK proteins share 4 components: the kinase domain, the pseudokinase domain, the FERM (Four-point-one protein, Ezrin, Radixin, Moesin) domain, and the SH2-like domain. The canonical JAK/STAT pathway is initiated by extracellular association of cytokines with their cognate receptors (1). This activates the receptor, resulting in apposition of receptor-associated JAKs (2). JAKs are tyrosine kinases, so upon activation they transfer phosphate from ATP to tyrosine residues on other proteins, including cytokine receptors and JAKs themselves. This is an important event, as tyrosine phosphorylation of kinases, including JAKs, triggers their enzymatic activity. Tyrosine phosphorylation of receptors (3) creates docking sites for signaling molecules including signal transducers and activators of transcription (STATs), which also undergo JAK-mediated phosphorylation of their tyrosine residues (4), leading to STAT dimerization, nuclear translocation (5), DNA binding and target gene induction (6). (B). Monoclonal antibodies can block Type I/II cytokines and their receptors. In contrast, jakinibs block cytokine signaling by inhibiting kinase activity. This prevents JAKs from phosphorylating STATs and other substrates, so that intracellular signals cannot be transduced. Because JAKs are critical for multiple different cytokines, jakinibs block the action of a range of cytokines, unlike biologics. First generation jakinibs block multiple JAKs whereas second generation jakinibs may have more selectivity for JAKs and so may inhibit a narrow range of cytokines. Cytokine receptors, JAK and STATs are drawn based on structural information ,.

Possible Homo sapiens genes, matched automatically to the figure's text: STAT1, JAK3, TYK2, STAT6, STAT2, JAK1, STAT5B, STAT3, JAK2, STAT5A, STAT4
